Hh mutants are degraded by ERAD

Organism: Homo sapiens
Source: Reactome R-HSA-5362768

Parent pathway: Hh mutants abrogate ligand secretion

Hh signaling is required for a number of developmental processes, and mutations that disrupt the normal processing and biogenesis of Hh ligand can result in neonatal abnormalities. SHH is one of a number of genes that have been associated with the congenital disorder holoprosencephaly, which causes abnormalities in brain and craniofacial development (Roessler et al, 2009; reviewed in Roessler and Muenke, 2011). SHH variants associated with the condition affect the autocatalytic processing of the precursor and dramatically impair the production of the secreted active Hh-Np, abrogating signaling (reviewed in Pan et al, 2013).
Evidence (PubMed): 23565096, 19603532, 20104595

Steps, following the curated links (steps without a link are placed after those that make their inputs):

(1) Hh processing variants bind lectins
Like the WT C-terminal fragment of Hh, processing-defective variant precursors of full-length Hh are also targetted for degradation by the endoplasmic reticulum-associated degradtion (ERAD) pathway (Chen et al, 2011; Huang et al, 2013). This pathway delivers N-glycosylated ER-resident substrates to a retrotranslocation channel, where they are ubiquitinated and translocated to the cytosol for proteasome-mediated degradation in an ATP-ase dependent fashion (reviewed in Vembar and Brodsky, 2008). Recognition and targetting of ER proteins for the ERAD pathway depends at least in part by modification and binding of the glycosyl groups, and as is the case for the WT C-terminal fragment, lectins OS9 and ERLEC1 are required for the degradation of processing-defective variants of Hh (Chen et al, 2011). OS9 and ERLEC1 may target substrates to the retrotranslocation channel by virtue of their interaction SEL1, an ER membrane protein with established roles in the ERAD pathway (Christianson et al, 2008; Mueller et al, 2008; Hosokawa et al, 2008; Hosokawa et al, 2009).
Equation: OS9/ERLEC1 [endoplasmic reticulum membrane] + SHH variants [endoplasmic reticulum lumen] -> SHH processing variants:OS9/ERLEC1 [endoplasmic reticulum lumen]
Where:
  OS9/ERLEC1 = any of ERLEC1, OS9
  SHH variants = any of SHH(24-462) C198S, SRR SHH variants, cholesterol site variants of SHH, SHH(24-462) W117G, SHH(24-462) W117R
  SRR SHH variants = any of SHH(24-462) A373T, SHH(24-462) A376D, SHH(24-462) A383T, SHH(24-462) H374R, SHH(24-462) L382P, SHH(24-462) P377S, SHH(24-462) R381P
  cholesterol site variants of SHH = any of SHH(24-462) C198F, SHH(24-462) G196E, SHH(24-462) G196V
  SHH processing variants:OS9/ERLEC1 = complex of OS9/ERLEC1, SHH variants
Evidence (PubMed): 18502753, 19002207, 18711132, 21357747, 19346256, 18264092, 23867461
Next: step 2

(2) Hh processing variants are recruited to SEL1:SYVN at the ER membrane
As is the case for the WT Hh C-terminal fragment, siRNA depletion of SEL1 and SYVN1 inhibits the degradation of processing-defective Hh mutants, suggesting these versions of Hh are also targets for ERAD-mediated degradation (Chen et al, 2011; Huang et al, 2013).
Equation: SEL1:SYVN1 dimer:DERL2:VCP hexamer [endoplasmic reticulum membrane] + SHH processing variants:OS9/ERLEC1 [endoplasmic reticulum lumen] -> SHH processing variants:ERLEC:OS9:SEL1:SYVN1 dimer:DERL2:VCP hexamer [endoplasmic reticulum membrane]
Where:
  SEL1:SYVN1 dimer:DERL2:VCP hexamer = complex of SEL1L, VCP hexamer, SYVN1 dimer, DERL2
  VCP hexamer = complex of 6 VCP
  SYVN1 dimer = complex of 2 SYVN1(1-617)
  SHH processing variants:ERLEC:OS9:SEL1:SYVN1 dimer:DERL2:VCP hexamer = complex of SEL1:SYVN1 dimer:DERL2:VCP hexamer, SHH processing variants:OS9/ERLEC1
Evidence (PubMed): 21357747, 23867461
Next: step 3

(3) Hh processing variants are ubiquitinated
Processing-defective SHH variants are ubiquitinated by SYVN1 (Chen et al, 2011).
Equation: SHH processing variants:ERLEC:OS9:SEL1:SYVN1 dimer:DERL2:VCP hexamer [endoplasmic reticulum membrane] + ubiquitin [cytosol] -> ub-SHH processing variants:ERLEC:OS9:SEL1:SYVN1 dimer:DERL2:VCP hexamer [endoplasmic reticulum membrane]
Catalyst: SHH processing variants:ERLEC:OS9:SEL1:SYVN1 dimer:DERL2:VCP hexamer [endoplasmic reticulum membrane], ubiquitin-protein transferase activity (EC 6.3.2.19)
Where:
  ubiquitin = any of RPS27A(1-76), UBA52(1-76), UBB(1-76), UBB(77-152), UBB(153-228), UBC(1-76), UBC(77-152), UBC(153-228), UBC(229-304), UBC(305-380), UBC(381-456), UBC(457-532), UBC(533-608), UBC(609-684)
  ub-SHH processing variants:ERLEC:OS9:SEL1:SYVN1 dimer:DERL2:VCP hexamer = complex of ub-SHH processing variants:OS9/ERLEC1, SEL1:SYVN1 dimer:DERL2:VCP hexamer
  ub-SHH processing variants:OS9/ERLEC1 = complex of ub SHH mutants, OS9/ERLEC1
  ub SHH mutants = any of ub-SHH(24-462) C198S, ub SRR SHH mutants, ub cholesterol site mutants of SHH, ub-SHH(24-462) W117G, ub-SHH(24-462) W117R
  ub-SHH(24-462) C198S: with ubiquitinylated lysine
  ub SRR SHH mutants = any of ub-SHH(24-462) A373T, ub-SHH(24-462) A376D, ub-SHH(24-462) A383T, ub-SHH(24-462) H374R, ub-SHH(24-462) L382P, ub-SHH(24-462) P377S, ub-SHH(24-462) R381P
  ub-SHH(24-462) A373T: with ubiquitinylated lysine
  ub-SHH(24-462) A376D: with ubiquitinylated lysine
  ub-SHH(24-462) A383T: with ubiquitinylated lysine
  ub-SHH(24-462) H374R: with ubiquitinylated lysine
  ub-SHH(24-462) L382P: with ubiquitinylated lysine
  ub-SHH(24-462) P377S: with ubiquitinylated lysine
  ub-SHH(24-462) R381P: with ubiquitinylated lysine
  ub cholesterol site mutants of SHH = any of ub-SHH(24-462) C198F, ub-SHH(24-462) G196E, ub-SHH(24-462) G196V
  ub-SHH(24-462) C198F: with ubiquitinylated lysine
  ub-SHH(24-462) G196E: with ubiquitinylated lysine
  ub-SHH(24-462) G196V: with ubiquitinylated lysine
  ub-SHH(24-462) W117G: with ubiquitinylated lysine
  ub-SHH(24-462) W117R: with ubiquitinylated lysine
Evidence (PubMed): 21357747
Next: step 4

(4) Hh processing variants are translocated to the cytosol in a VCP-dependent manner
Depletion of the ATPase VCP results in the stabilization of processing-defective Hh variants in the ER lumen, supporting the notion that, as is the case for the WT Hh C-terminal fragment, these peptides are also substrates for ERAD (Chen et al, 2011; Huang et al, 2013).
Equation: ub-SHH processing variants:ERLEC:OS9:SEL1:SYVN1 dimer:DERL2:VCP hexamer [endoplasmic reticulum membrane] + 6 H2O [cytosol] + 6 ATP [cytosol] -> 6 ADP [cytosol] + SEL1:SYVN1 dimer:DERL2:VCP hexamer [endoplasmic reticulum membrane] + OS9/ERLEC1 [endoplasmic reticulum membrane] + 6 phosphate [cytoplasm] + ub-SHH variants [cytosol]
Catalyst: ub-SHH processing variants:ERLEC:OS9:SEL1:SYVN1 dimer:DERL2:VCP hexamer [endoplasmic reticulum membrane], ABC-type transporter activity
Where:
  ub-SHH variants = any of ub SHH(24-462) C198S, ub SRR SHH variants, ub cholesterol site variants of SHH, ub SHH(24-462) W117G, ub SHH(24-462) W117R
  ub SHH(24-462) C198S: with ubiquitinylated lysine
  ub SRR SHH variants = any of ub SHH(24-462) A373T, ub SHH(24-462) A376D, ub SHH(24-462) A383T, ub SHH(24-462) H374R, ub SHH(24-462) L382P, ub SHH(24-462) P377S, ub SHH(24-462) R381P
  ub SHH(24-462) A373T: with ubiquitinylated lysine
  ub SHH(24-462) A376D: with ubiquitinylated lysine
  ub SHH(24-462) A383T: with ubiquitinylated lysine
  ub SHH(24-462) H374R: with ubiquitinylated lysine
  ub SHH(24-462) L382P: with ubiquitinylated lysine
  ub SHH(24-462) P377S: with ubiquitinylated lysine
  ub SHH(24-462) R381P: with ubiquitinylated lysine
  ub cholesterol site variants of SHH = any of ub SHH(24-462) C198F, ub SHH(24-462) G196E, ub SHH(24-462) G196V
  ub SHH(24-462) C198F: with ubiquitinylated lysine
  ub SHH(24-462) G196E: with ubiquitinylated lysine
  ub SHH(24-462) G196V: with ubiquitinylated lysine
  ub SHH(24-462) W117G: with ubiquitinylated lysine
  ub SHH(24-462) W117R: with ubiquitinylated lysine
Evidence (PubMed): 19002207, 21357747, 23867461
Next: step 5

(5) processing defective Hh variants are degraded by the proteasome
After retrotranslocation to the cytosol, processing-defective Hh variants are degraded by the proteasome (Chen et al, 2011; Huang et al, 2013).
Equation: ub-SHH variants -> ubiquitin
Takes place in: cytosol
Catalyst: 26S proteasome, endopeptidase activity
Where:
  26S proteasome = complex of 20S CP, 19S regulatory particle
  20S CP = complex of 2 20S CP inner ring, 2 20S CP outer ring
  20S CP inner ring = complex of PSMB3, PSMB7, PSMB5, PSMB6, PSMB4, PSMB2, PSMB1
  20S CP outer ring = complex of PSMA6, PSMA3, PSMA7, PSMA1, PSMA5, PSMA2, PSMA4
  19S regulatory particle = complex of 19S RP lid, 19S RP base
  19S RP lid = complex of PSMD8, LP2
  LP2 = complex of 19S RP Lid Module 1, 19S RP LP3
  19S RP Lid Module 1 = complex of PSMD11, RPN8:RPN5:RPN9:RPN11
  RPN8:RPN5:RPN9:RPN11 = complex of PSMD14, PSMD7, PSMD12, PSMD13
  19S RP LP3 = complex of PSMD6, PSMD3, SEM1
  19S RP base = complex of ADRM1, PSMD1, RPT5:RPT4, PSMC2:PSMC1:PSMD2, RPT3:RPT6
  RPT5:RPT4 = complex of PSMC6, PSMC3
  PSMC2:PSMC1:PSMD2 = complex of RPT1:RPT2, PSMD2
  RPT1:RPT2 = complex of PSMC1, PSMC2
  RPT3:RPT6 = complex of PSMC5, PSMC4
Evidence (PubMed): 21357747, 23867461

(6) HPE SHH variants don't undergo autoproteolytic cleavage
Holoprosencephaly (HPE) is a congenital brain disorder that results in abnormal formation and septation of the central nervous system during development. Genetic studies have implicated more than 10 chromosomal locations in the development of HPE, and 7 contributing genes, including SHH have been identified (Belloni et al, 1996; reviewed in Roessler and Muenke, 2011). Missense and truncation mutations in SHH that impair Hh signaling have been identified in cases of HPE. Many of the mutations cluster in regions of the protein that contribute to the autoproteolytic cleavage of the precursor. Because this processing is required for the production of Hh-Np (the active signaling molecule), Hh-processing mutants abolish Hh ligand secretion and Hh signaling. Mutations of residues in the conserved G-C-F motif containing the catalytic cysteine, and of residues in the sterol recognition region (SRR) in the C-terminus of Hh have been identified in HPE and abrogate ligand secretion and signaling and are thought to disrupt the cleavage reaction in the ER (Roessler et al, 2009; Traiffort et al, 2004; Maity et al, 2005; Chen et al, 2011; Huang et al, 2013).
Failed reaction: it does not take place, and no products form. Normal inputs: CHOL + SHH variants
Takes place in: endoplasmic reticulum lumen
Defective catalyst: SHH variants, lacking its normal endopeptidase activity
Where:
  CHOL = cholesterol
Evidence (PubMed): 8896571, 21357747, 19603532, 20104595, 16282375, 23867461, 15292211

Members (43): ADRM1, DERL2, ERLEC1, OS9, PSMA1, PSMA2, PSMA3, PSMA4, PSMA5, PSMA6, PSMA7, PSMB1, PSMB2, PSMB3, PSMB4, PSMB5, PSMB6, PSMB7, PSMC1, PSMC2, PSMC3, PSMC4, PSMC5, PSMC6, PSMD1, PSMD11, PSMD12, PSMD13, PSMD14, PSMD2, PSMD3, PSMD6, PSMD7, PSMD8, RPS27A, SEL1L, SEM1, SHH, SYVN1, UBA52, UBB, UBC, VCP